Organism: Rattus norvegicus
Source: PhosphoSitePlus regulatory sites

Modified sites with a known effect (1):
- S278 phosphorylation: QRIDEFEsMMHL___ | domain Ermin | function: molecular association, regulation; intracellular localization; activity, inhibited | process: cytoskeletal reorganization | protein binding: ACTB (disrupted) | PMID 20610382

Protein: Ermn (ermin)
UniProt: Q5RJL0
